Methylphenidate Metabolism (SMP0125220, PW126762)

Organism: Homo sapiens
Category: Metabolite Pathway / Metabolic

Proteins:
Solute carrier organic anion transporter family member 2B1 (SLCO2B1, O94956)

Genes in the diagram:
ABCB1

Compounds and other labels in the diagram:
Liver; Methylphenidate; Protein; Ritalinic acid

Summary:
Methylphenidate is taken orally as any of the brand names Adhansia, Aptensio, Biphentin, Concerta, Cotempla, Daytrana, Foquest, Jornay, Metadate, Methylin, Quillichew, Quillivant, Relexxii, or Ritalin. Methylphenidate is rapidly absorbed from the small intestine into the blood stream via the transporter P-glycoprotein or through diffusion. Methylphenidate can diffuse through many membranes, but P-glycoprotein has been found to help transport the drug some of the time. From there it travels to the liver where it is likely transported in by P-glycoprotein. In the liver Methylphenidate is metabolized by Carboxylesterase 1A1 into Ritalinic acid. While other Carboxylesterase are well understood, this one is less well understood and studied so it is unknown where exactly in the liver this metabolism takes place. 60%-86% is metabolized into ritalinic acid. This is transported out of the liver likely again by P-glycoprotein back into the blood vessel where it travels to the kidney and is excreted renally. A very small portion is excreted as Methylphenidate. 78%-97% is excreted as Ritalinc acid. Some is excreted as minor other metatbolites.

References:
PMID 17963743, PMID 29126136, PMID 10873595, PMID 10048485, PMID 14702039